MNXR167725: reaction in the MetaNetX namespace

Reaction: a 1-acyl-sn-glycero-3-phosphoethanolamine (MNXM1107784) + a 2,3-diacyl-sn-glycerol (MNXM145587) = a 1,2-diacyl-sn-glycero-3-phosphoethanolamine (MNXM1108118) + a 2-acylglycerol (MNXM734332)
Not balanced or not checked.
Compounds:
- a 1-acyl-sn-glycero-3-phosphoethanolamine (MNXM1107784; chebi:64381), C6H13NO7P*, charge 0, SMILES [*]C(=O)OC[C@@H](O)COP(=O)([O-])OCC[NH3+]
- a 2,3-diacyl-sn-glycerol (MNXM145587; chebi:75524), C5H6O5*2, charge 0, SMILES [*]C(=O)OC[C@@H](CO)OC([*])=O
- a 1,2-diacyl-sn-glycero-3-phosphoethanolamine (MNXM1108118; chebi:64612), C7H12NO8P*2, charge 0, SMILES [*]C(=O)OC[C@H](COP(=O)([O-])OCC[NH3+])OC([*])=O
- a 2-acylglycerol (MNXM734332; chebi:17389), C4H7O4*, charge 0, SMILES [*]C(=O)OC(CO)CO

The same reaction in each source database:
- Rhea 39879: a 2-acylglycerol + a 1,2-diacyl-sn-glycero-3-phosphoethanolamine = a 2,3-diacyl-sn-glycerol + a 1-acyl-sn-glycero-3-phosphoethanolamine
